Ortholog: insulin-like growth factor-binding protein 3
KEGG ortholog K10138
Symbol: IGFBP3

Pathways
  p53 signaling pathway (map04115)
  Cellular senescence (map04218)
  map04900 (map04900)
  Growth hormone synthesis, secretion and action (map04935)
  Transcriptional misregulation in cancer (map05202)

Functional classification
  KEGG Orthology (KO) > Brite Hierarchies > Protein families: genetic information processing > Membrane trafficking
  KEGG Orthology (KO) > Brite Hierarchies > Protein families: signaling and cellular processes > Exosome
  Membrane trafficking > Endocytosis > Others > Insulin-like growth factor-binding proteins
  Exosome > Exosomal proteins > Exosomal proteins of other cancer cells

Genes in model organisms
  Homo sapiens (human): IGFBP3
  Mus musculus (house mouse): Igfbp3
  Rattus norvegicus (rat): Igfbp3
  Danio rerio (zebrafish): igfbp3

Cross-references
  GO: 0005520

References
  Furstenberger G and Senn HJ. Insulin-like growth factors and cancer. Lancet Oncol 3:298-302 (2002) doi:10.1016/S1470-2045(02)00731-3
  Wood WI et al. Cloning and expression of the growth hormone-dependent insulin-like growth factor-binding protein. Mol Endocrinol 2:1176-85 (1988) PMID:2464130
